RHEA:20700: tetraacyldisaccharide 4'-kinase

Enzyme classification: EC 2.7.1.130, tetraacyldisaccharide 4'-kinase
Equation: lipid A disaccharide (E. coli) + ATP = lipid IVA (E. coli) + ADP + H(+)
Left side:
- lipid A disaccharide (E. coli) [2,3,2',3'-tetrakis(3-hydroxytetradecanoyl)-α-D-glucosaminyl-1,6-β-D-glucosamine 1-phosphate(2−)]: CHEBI:58466; formula C68H127N2O20P, charge -2; SMILES CCCCCCCCCCC[C@@H](O)CC(=O)N[C@H]1[C@H](OC[C@H]2O[C@H](OP(=O)([O-])[O-])[C@H](NC(=O)C[C@H](O)CCCCCCCCCCC)[C@@H](OC(=O)C[C@H](O)CCCCCCCCCCC)[C@@H]2O)O[C@H](CO)[C@@H](O)[C@@H]1OC(=O)C[C@H](O)CCCCCCCCCCC
- ATP [ATP(4−)]: CHEBI:30616; formula C10H12N5O13P3, charge -4; SMILES Nc1ncnc2c1ncn2[C@@H]1O[C@H](COP(=O)([O-])OP(=O)([O-])OP(=O)([O-])[O-])[C@@H](O)[C@H]1O
Right side:
- lipid IVA (E. coli) [lipid IVA(4−)]: CHEBI:58603; formula C68H126N2O23P2, charge -4; SMILES CCCCCCCCCCC[C@@H](O)CC(=O)N[C@H]1[C@H](OC[C@H]2O[C@H](OP(=O)([O-])[O-])[C@H](NC(=O)C[C@H](O)CCCCCCCCCCC)[C@@H](OC(=O)C[C@H](O)CCCCCCCCCCC)[C@@H]2O)O[C@H](CO)[C@@H](OP(=O)([O-])[O-])[C@@H]1OC(=O)C[C@H](O)CCCCCCCCCCC
- ADP [ADP(3−)]: CHEBI:456216; formula C10H12N5O10P2, charge -3; SMILES Nc1ncnc2c1ncn2[C@@H]1O[C@H](COP(=O)([O-])OP(=O)([O-])[O-])[C@@H](O)[C@H]1O
- H(+) [hydron]: CHEBI:15378; formula H, charge 1; SMILES [H+]
Reaction SMILES (left to right): CCCCCCCCCCC[C@@H](O)CC(=O)N[C@H]1[C@H](OC[C@H]2O[C@H](OP(=O)([O-])[O-])[C@H](NC(=O)C[C@H](O)CCCCCCCCCCC)[C@@H](OC(=O)C[C@H](O)CCCCCCCCCCC)[C@@H]2O)O[C@H](CO)[C@@H](O)[C@@H]1OC(=O)C[C@H](O)CCCCCCCCCCC.NC1=NC=NC2=C1N=CN2[C@@H]1O[C@H](COP(=O)([O-])OP(=O)([O-])OP(=O)([O-])[O-])[C@@H](O)[C@H]1O>>CCCCCCCCCCC[C@@H](O)CC(=O)N[C@H]1[C@H](OC[C@H]2O[C@H](OP(=O)([O-])[O-])[C@H](NC(=O)C[C@H](O)CCCCCCCCCCC)[C@@H](OC(=O)C[C@H](O)CCCCCCCCCCC)[C@@H]2O)O[C@H](CO)[C@@H](OP(=O)([O-])[O-])[C@@H]1OC(=O)C[C@H](O)CCCCCCCCCCC.NC1=NC=NC2=C1N=CN2[C@@H]1O[C@H](COP(=O)([O-])OP(=O)([O-])[O-])[C@@H](O)[C@H]1O.[H+]
Status: approved, chemically balanced.
Gene Ontology function: GO:0009029 lipid-A 4'-kinase activity
Cross-references: EcoCyc TETRAACYLDISACC4KIN-RXN; MetaCyc TETRAACYLDISACC4KIN-RXN; KEGG R04657
Specific form of: a lipid A disaccharide + ATP = a lipid IVA + ADP + H(+) (RHEA:67840)

Enzymes curated in Swiss-Prot (1 proteins, 1 organisms):
- Escherichia coli (strain K12): lpxK, Tetraacyldisaccharide 4'-kinase (P27300; experimental; PMID:9268317)

Literature: PMID:3027079, PMID:22826246, PMID:9268317
